Aasdh (MGI:MGI:2442517)
GO-CAM causal activity model. Organism: Mus musculus.

Annotated activities:
- Aasdh acts causally upstream of or within amino acid activation for nonribosomal peptide biosynthetic process [direct assay: PMID 24467666]
- Aasdh acts causally upstream of or within obsolete beta-alanine metabolic process [direct assay: PMID 24467666]
- Aasdh has no recorded molecular function [no data found: GO_REF:0000015]
Other statements:
- Aasdh has no recorded location [no data found: GO_REF:0000015]